Neglected, yet significant role of FOXP1 in T-cell quiescence, differentiation and exhaustion
Neglected, yet significant role of FOXP1 in T-cell quiescence, differentiation and exhaustion. Yaroslav Kaminskiy, et al. Front Immunol. 2022;13:971045. PMC9576946, F1

FOXP1 role in T-cell quiescence. In naïve T-cells FOXP1 inhibits MAPK and PI3K pathways. FOXP1 also represses IL-7Ra expression, preventing IL-7-driven antigen-independent proliferation. FOXP1-deficient naïve T-cells demonstrate activated surface phenotype, PI3K pathway activation in response to IL-7, and the higher expression of E2F factors and their target genes (MCM5, CDK1, PCNA).

Automatic matches of the figure's words to Homo sapiens gene names (unchecked): FOXP1, PIK3IP1, MTOR, MCM5, PCNA, CDK1
Automatic matches of the figure's words to Mus musculus gene names (unchecked): Foxp1, Pik3ip1, Mtor, Mcm5, Pcna, Cdk1
